A biochemical reaction

[Equation]
ADP + DNA(n) + 5'-Phospho-DNA(m) <=> AMP + Orthophosphate + DNA(n+m)

[Compounds]
* ADP (C00008, C10H15N5O10P2)
* Orthophosphate (C00009, H3PO4)
* AMP (C00020, C10H14N5O7P)
* DNA (C00039, C10H17O8PR2(C5H8O5PR)n)
* 5'-Phospho-DNA (C02128, C10H18O11P2R2(C5H8O5PR)n)

[Substrate-product pairs]
* ADP / AMP (RC00002)
* DNA / 5'-Phospho-DNA (RC00005)

Name of this reaction: (deoxyribonucleotide)n:5'-phospho-(deoxyribonucleotide)m ligase (ADP)
KEGG reaction R10822

[Enzymes]
* DNA ligase (ATP, ADP or GTP) (EC 6.5.1.7)

[Orthologs]
* DNA ligase 1 (LIG1, K10747): human LIG1; budding yeast CDC9; Arabidopsis LIG1, AT1G49250
